vanillyl-alcohol oxidase
KEGG ortholog K20153
Symbol: VAOA
EC: 1.1.3.38

Functional classification
KEGG Orthology (KO) > Not Included in Pathway or Brite > Unclassified: metabolism > Enzymes with EC numbers
Enzymes > 1. Oxidoreductases > 1.1  Acting on the CH-OH group of donors > 1.1.3  With oxygen as acceptor > 1.1.3.38  vanillyl-alcohol oxidase

Cross-references
COG: COG0277
GO: 0018465

References
Benen JA et al. Molecular cloning, sequencing, and heterologous expression of the vaoA gene from Penicillium simplicissimum CBS 170.90 encoding vanillyl-alcohol oxidase. J Biol Chem 273:7865-72 (1998) PMID:9525880
de Jong E et al. Purification and characterization of vanillyl-alcohol oxidase from Penicillium simplicissimum. A novel aromatic alcohol oxidase containing covalently bound FAD. Eur J Biochem 208:651-7 (1992) PMID:1396672
